Target: RARRES1
Organism: Homo sapiens
Identifier: P49788
Protein name: Retinoic acid receptor responder protein 1

Regulation collected from pathway and interaction resources:
1. RARA (Retinoic acid receptor alpha) acts on RARRES1 [SPIKE; PMID 17239240]
2. AR (Androgen receptor) regulates transcription of RARRES1 [HTRIdb; PMID 20610535]
3. CTCF (Transcriptional repressor CTCF) induces transcription of RARRES1 [ExTRI, PAZAR, SIGNOR, TRRUST, DoRothEA confidence A; PMID 22615834]
4. Small molecules without a cited paper, each acts on RARRES1: 444795 [CancerDrugsDB]

Intercellular roles and location: ecm, ligand, secreted, transmembrane